Curated chemical-gene interactions, Comparative Toxicogenomics Database
Organism: Macaca mulatta

The compound binds to protein:
- OPRK1 (PMID 10087027)

Compound: bremazocine (MeSH C027248)
